Reaction catalysed:
- succinyl-CoA + (S)-malate = (S)-malyl-CoA + succinate
- (3S)-citramalate + succinyl-CoA = (3S)-citramalyl-CoA + succinate
Rhea reactions: succinyl-CoA + (S)-malate = (S)-malyl-CoA + succinate (RHEA:38255); itaconate + succinyl-CoA = itaconyl-CoA + succinate (RHEA:38283); (3S)-citramalate + succinyl-CoA = (3S)-citramalyl-CoA + succinate (RHEA:38287)

Swiss-Prot proteins (4 in 2 organisms):
- Chloroflexus aurantiacus: smtA (Q1KLK1), smtB (Q1KLK0)
- Chloroflexus aurantiacus (strain ATCC 29366 / DSM 635 / J-10-fl): smtA (A9WC40), smtB (A9WC39)

This is EC 2.8.3.22, succinyl-CoA--L-malate CoA-transferase.
Class: Transferases (EC 2.-.-.-) > Transferring sulfur-containing groups (EC 2.8.-.-) > CoA-transferases (EC 2.8.3.-)
Comments:
- The enzyme, purified from the bacterium Chloroflexus aurantiacus, can also accept itaconate as acceptor, with lower efficiency.
- It is part of the 3-hydroxypropanoate cycle for carbon assimilation.
